MNXR198335: RXN-9068.c

Reaction: sucrose (MNXM1104180) + 6-kestotriose (MNXM733775) = 6,6-kestotetraose (MNXM1363484) + beta-D-glucose (MNXM1364060)
Mass and charge balanced.
Compounds:
- sucrose (MNXM1104180; chebi:17992), C12H22O11, charge 0, SMILES OC[C@H]1O[C@@](CO)(O[C@H]2O[C@H](CO)[C@@H](O)[C@H](O)[C@H]2O)[C@@H](O)[C@@H]1O
- 6-kestotriose (MNXM733775; chebi:64833), C18H32O16, charge 0, SMILES OC[C@H]1O[C@@](CO)(OC[C@H]2O[C@@](CO)(O[C@H]3O[C@H](CO)[C@@H](O)[C@H](O)[C@H]3O)[C@@H](O)[C@@H]2O)[C@@H](O)[C@@H]1O
- 6,6-kestotetraose (MNXM1363484; seedM:cpd25730), C24H42O21, charge 0, SMILES OC[C@@H]1O[C@H](O[C@]2(CO)O[C@H](CO[C@]3(CO)O[C@H](CO[C@]4(CO)O[C@H](CO)[C@@H](O)[C@@H]4O)[C@@H](O)[C@@H]3O)[C@@H](O)[C@@H]2O)[C@H](O)[C@@H](O)[C@@H]1O
- beta-D-glucose (MNXM1364060; chebi:15903), C6H12O6, charge 0, SMILES OC[C@H]1O[C@@H](O)[C@H](O)[C@@H](O)[C@@H]1O
EC numbers: 2.4.1.10 (levansucrase)

The same reaction in each source database:
- ModelSEED rxn20032 (RXN-9068.c): Sucrose + Levan n = beta-D-Glucose + 6,6-kestotetraose
- ModelSEED rxn20035 (RXN-9068.e): Sucrose + Levan n = beta-D-Glucose + 6,6-kestotetraose
